Automatic matches of the figure's words to Homo sapiens gene names (unchecked): EPB41, IL1RAPL2, MIR28, GRIN1, PRL, NR1H4, SCG2, TFAP2A, STAT1, STAT3, MT-CO2

Caption: The molecular gene targets, respective signaling pathways and molecule mediators associated with the biological responses was demonstrated in NF3-treated HUVEC at 16 h. Yellow molecule represented differentially expressed genes identified from microarray analysis. Blue box represented the suggested signaling pathway. Purple box represented the molecular mediators. Green box represented the biological responses. + indicated as positive regulation and–indicated negative regulation.
Paper: Identification of Target Genes Involved in Wound Healing Angiogenesis of Endothelial Cells with the Treatment of a Chinese 2-Herb Formula. Jacqueline Chor Wing Tam, et al. PLoS One. 2015;10(10):e0139342. PMC4591983, Fig 6
Pathway figure: Identification of Target Genes Involved in Wound Healing Angiogenesis of Endothelial Cells with the Treatment of a Chinese 2-Herb Formula
